A lipid-related gene of Caenorhabditis elegans (LIPID MAPS Proteome Database).

EC Number: 2.7.7.15
Catalytic Activity: CTP + phosphocholine = diphosphate + CDP- choline.
Pathway: Phospholipid metabolism; phosphatidylcholine biosynthesis; phosphatidylcholine from phosphocholine: step 1/2.
Similarity: Belongs to the cytidylyltransferase family. {ECO:0000305}.
KEGG pathways: Glycerophospholipid metabolism; Metabolic pathways
Reactome pathways: Glycerophospholipid biosynthesis; Synthesis of PC
GO function: choline-phosphate cytidylyltransferase activity (IDA)
GO process: CDP-choline pathway (IDA); phosphatidylcholine biosynthetic process (IDA)
Domains: Cytidyltransferase-like domain; Rossmann-like alpha/beta/alpha sandwich fold

Name of this entry: pcyt-1, Protein PCYT-1 (Caenorhabditis elegans).